L-aspartate biosynthesis

Organism: Escherichia coli K-12 MG1655
Source: EcoCyc 27.1

Steps:
1. oxaloacetate + L-glutamate <=> L-aspartate + 2-oxoglutarate (EC 2.6.1.1; ASPAMINOTRANS-RXN)
   enzyme: aspartate transaminase, encoded by aspC (b0928); cofactors: pyridoxal 5'-phosphate; inhibited by maleate (competitive), 2-methylaspartate (allosteric), (S)-4-amino-4,5-dihydro-2-thiophenecarboxylate; evidence: experimental, PMID 11736651, 352693

Genes (1): aspC

Identifier: ASPARTATESYN-PWY
Synonyms: L-aspartate biosynthesis and degradation
Pathway class: Aspartate Biosynthesis
Part of: superpathway of L-aspartate and L-asparagine biosynthesis; aspartate superpathway; superpathway of L-threonine biosynthesis
Linked pathways: oxaloacetate -> TCA cycle I (prokaryotic); L-aspartate -> phosphopantothenate biosynthesis I -> Amino Acids Biosynthesis -> NAD de novo biosynthesis I -> superpathway of purine nucleotides de novo biosynthesis II
Evidence: experimental

Summary:
Aspartate is synthesized from and degraded to oxaloacetate, an intermediate of the TCA cycle, by a transamination reaction with glutamate. As shown here, AspC is the principal transaminase that catalyzes this reaction, but TyrB also catalyzes it. Null mutations in aspC do not confer aspartate auxotrophy; null mutations in both aspC and tyrB do.

Aspartate is a constituent of proteins and participates in several other biosyntheses as shown here. Approximately 27 percent of the cell's nitrogen flows through aspartate. 

Review: Reitzer, L. (2004) "Biosynthesis of Glutamate, Aspartate, Asparagine, L-Alanine, and D-Alanine." EcoSal 3.6.1.3
